Possible Homo sapiens genes, matched automatically to the figure's text: STAT3, COL1A1, BLM
Possible Mus musculus genes, matched automatically to the figure's text: Stat3, Col1a1, Blm

Caption: Mechanism of DHM on pulmonary fibrosis. (A) Schematic presentation of the mechanism in pulmonary fibrosis affected by DHM: TGF-β1 could induce fibroblasts to differentiate into myofibroblasts and overexpress fibronectin, Col1a1, and α-SMA in vitro, while DHM could suppress this differentiation progress by inhibiting the STAT3/p-STAT3/Glut1 signaling pathway; DHM could also alleviate pulmonary fibrosis induced by BLM via suppressing the differentiation of fibroblasts in the mouse model. (B) Intracellular signaling pathway of DHM: phosphorylation of STAT3 could promote the expression of GLUT1 and enhance the production of ATP, which eventually lead to the differentiation, proliferation, and migration of fibroblasts; DHM could regulate these functions by inhibiting the phosphorylation of STAT3. DHM might also regulate the respiratory chain directly and lead to the suppression of differentiation, proliferation, and migration of fibroblasts.
Paper: Dihydromyricetin Alleviates Pulmonary Fibrosis by Regulating Abnormal Fibroblasts Through the STAT3/p-STAT3/GLUT1 Signaling Pathway. Zhen Li, et al. Front Pharmacol. 2022;13:834604. PMC8964100, F8
Pathway figure: Dihydromyricetin Alleviates Pulmonary Fibrosis by Regulating Abnormal Fibroblasts Through the STAT3/p-STAT3/GLUT1 Signaling Pathway
